A biochemical reaction

[Equation]
ATP + Butanoic acid + CoA <=> AMP + Diphosphate + Butanoyl-CoA

[Compounds]
ATP (C00002, C10H16N5O13P3)
CoA (C00010, C21H36N7O16P3S)
Diphosphate (C00013, H4P2O7)
AMP (C00020, C10H14N5O7P)
Butanoyl-CoA (C00136, C25H42N7O17P3S)
Butanoic acid (C00246, C4H8O2)

[Substrate-product pairs]
CoA / Butanoyl-CoA (RC00004)
Butanoyl-CoA / Butanoic acid (RC00014)

[Pathways]
Butanoate metabolism (map00650)
Metabolic pathways (map01100)

The reaction described above: butanoate:CoA ligase (AMP-forming)
KEGG reaction R01176

[Enzymes]
medium-chain acyl-CoA ligase (EC 6.2.1.2)

[Orthologs]
medium-chain acyl-CoA synthetase (ACSM, K01896): human ACSM1, ACSM2A, ACSM6, ACSM4, ACSM2B, ACSM5, ACSM3
acetate/butyrate---CoA ligase (AAE7, ACN1, K01913): Arabidopsis AAE7
medium-chain acyl-CoA ligase / lipoate-activating enzyme (ACSM1, LAE, K23756): human ACSM1
